SynGO synapse annotation of Rps6ka6
Organism: Mus musculus
Type: Gene Ontology causal activity model
Rationale: The protein co-purifies with post-synaptic densities in a purification scheme starting from juvenile mouse hippocampus, and is identified by mass spectrometry. - The protein is listed in Sup.Table S12 tab "other fractions". 19/09/2018 Pim - Protein mentioned on row 1895 of Suppl.Table.12. Experimental description: "juvenile mouse hippocampus"

Annotated activities:
1. activity of Rps6ka6 [cell fractionation, mass spectrometry: PMID 25211037]
   occurs in: synapse (part of hippocampal formation) [PMID 25211037]

Gene products: Rps6ka6